Vitamin K 3
Mus musculus, Comparative Toxicogenomics Database, MeSH D024483

Vitamin K 3 results in increased expression of mRNA:
- Abhd4, Batf, Blvrb, Cdx1, Chpf2, D3Wsu106e, Ddit4l, Dmrt1, Gclc, Gclm, Gipc2, Htatip2, Irs3, Met, Mitd1, Mrpl38, Mt1, Ncf1, Nqo1, Panx1, Pgd, Pgrmc1, Pla2g7, Ptgr1, Sec14l4, Sh3rf1, Sqstm1, Srxn1, Stag3, Stk36, Tfap2c, Trib3, Ushbp1, Wwtr1 (PMID 25270620)
- Btg2, Cbr3, Ephx1, Perp (PMID 21382384)
- Ctf1, Hif1a, Nox1, Nox4 (PMID 16507596)
- Cyp2a5, Gstm1 (PMID 14610226)
- Calb1 (PMID 30453296)
- Prdx1 (PMID 9506838)

Vitamin K 3 affects the expression of mRNA:
- Aldh1a3, Apoa1, Atrx, Cd1d1, Cd36, Cd44, Cd48, Cd74, Cyp2j9, Dnm1l, Dpyd, Elavl2, Fcgr2b, Fmr1, Ghr, Gja1, Gpbp1, Gsta5, HLA-C, HLA-DQA1, HLA-DQB1, Hsp90b1, Ifit3, Itga4, Jak1, Lbp, Mbd2, Rbbp4, Slmap, Smc1a, Tiparp, Tlk1, Tnfrsf19, Trem2, Ttc3, Ugcg, Xist (PMID 20829426)

Vitamin K 3 results in decreased expression of mRNA:
- Abcd4, Adam19, Aire, Ankrd37, Armcx1, Asic1, Bnip3, Ccdc136, Cyp2e1, D9Ertd256e, Dnmt3l, Dusp1, Efnb2, Egln3, Enpp3, Flnb, G2e3, Icosl, Igfbp2, Lef1, Pfkp, Phf21a, Prkab2, Prmt8, Pura, Rbpj, Skil, Slc2a1, Slc2a3, Snx15, Spry2, Twf2, Upp1, Vps39 (PMID 25270620)

Vitamin K 3 results in increased expression of protein:
- Ctf1, Cyba, Hif1a, Ncf1, Ncf2, Nox1, Nox4 (PMID 16507596)
- Pcna (PMID 20829426)

Vitamin K 3 results in increased expression of protein modified form:
- Casp2, Casp3 (PMID 20829426)
- Bglap (PMID 30453296)

Vitamin K 3 results in increased activity of protein:
- Mapk1, Mapk3 (PMID 21250784)
- Casp3 (PMID 12965111)

Vitamin K 3 results in increased phosphorylation of protein:
- Mapk1, Mapk3 (PMID 16507596)

Vitamin K 3 affects the activity of protein:
- Aco1 (PMID 10037708)

Vitamin K 3 results in decreased secretion of protein:
- Alpl (PMID 30453296)

Vitamin K 3 results in increased secretion of protein:
- Bglap (PMID 30453296)

Interactions in context:
- AKR7A5 protein results in increased metabolism of Vitamin K 3 (PMID 24590062)
- APEX1 gene mutant form results in increased susceptibility to Vitamin K 3 (PMID 11454706)
- APOE protein affects the susceptibility to Vitamin K 3 (PMID 28728140)
- ATG5 protein affects the susceptibility to Vitamin K 3 (PMID 18073215, 18319638)
- Vitamin K 3 inhibits the reaction [Estrogens deficiency results in decreased secretion of BGLAP protein] (PMID 30453296)
- 2-(4-morpholinyl)-8-phenyl-4H-1-benzopyran-4-one inhibits the reaction [Vitamin K 3 results in increased expression of CTF1 protein] (PMID 16507596)
- 2-Methoxyestradiol inhibits the reaction [Vitamin K 3 results in increased expression of CTF1 protein] (PMID 16507596)
- 6-(4-fluorophenyl)-2,3-dihydro-5-(4-pyridinyl)imidazo(2,1-b)thiazole inhibits the reaction [Vitamin K 3 results in increased expression of CTF1 protein] (PMID 16507596)
- acetovanillone inhibits the reaction [Vitamin K 3 results in increased expression of CTF1 protein] (PMID 16507596)
- diphenyleneiodonium inhibits the reaction [Vitamin K 3 results in increased expression of CTF1 protein] (PMID 16507596)
- pyrazolanthrone inhibits the reaction [Vitamin K 3 results in increased expression of CTF1 protein] (PMID 16507596)
- U 0126 inhibits the reaction [Vitamin K 3 results in increased expression of CTF1 protein] (PMID 16507596)
- DMD gene mutant form results in increased susceptibility to Vitamin K 3 (PMID 10797403)
- schizandrin B promotes the reaction [Vitamin K 3 results in increased activity of MAPK1 protein] (PMID 21250784)
- schizandrin B promotes the reaction [Vitamin K 3 results in increased activity of MAPK3 protein] (PMID 21250784)
- [NFE2L2 affects the susceptibility to sulforaphane] which affects the susceptibility to Vitamin K 3 (PMID 19303893)
- NFE2L2 protein promotes the reaction [sulforaphane results in decreased susceptibility to Vitamin K 3] (PMID 20932822)
- NQO1 gene mutant form promotes the reaction [Vitamin K 3 results in increased chemical synthesis of Hydrogen Peroxide] (PMID 27558805)
- NQO1 gene mutant form results in increased susceptibility to Vitamin K 3 (PMID 21859103)
- NQO2 affects the susceptibility to Vitamin K 3 (PMID 12351651)
- NQO2 gene mutant form results in decreased susceptibility to Vitamin K 3 (PMID 21859103)
- NQO2 protein results in increased activity of Vitamin K 3 (PMID 17762829)
- benzamide inhibits the reaction [PARG affects the susceptibility to Vitamin K 3] (PMID 15591342)
- PARG affects the susceptibility to Vitamin K 3 (PMID 15591342)
- PARP1 protein affects the susceptibility to Vitamin K 3 (PMID 21124846)
- SOD1 protein affects the susceptibility to Vitamin K 3 (PMID 10698074)
- Vitamin K 3 inhibits the reaction [Lipopolysaccharides affects the localization of TNF protein] (PMID 20030669)
- Vitamin K 3 inhibits the reaction [Lipopolysaccharides results in increased expression of TNF protein] (PMID 20030669)

Effects on cell and tissue processes:
- Cysteine inhibits the reaction [Vitamin K 3 results in increased apoptotic process], in Thigh, Muscles, Cells, Cultured (PMID 12965111)
- Deferoxamine inhibits the reaction [Vitamin K 3 results in increased apoptotic process], in Thigh, Muscles, Cells, Cultured (PMID 12965111)
- Vitamin K 3 results in increased apoptotic process, in Thigh, Muscles, Cells, Cultured (PMID 12965111)
- Vitamin K 3 results in increased apoptotic process, in Islets of Langerhans, Cells, Cultured (PMID 26512966)
- [Vitamin K 3 results in increased membrane lipid catabolic process] which results in increased apoptotic process, in Thigh, Muscles, Cells, Cultured (PMID 12965111)
- Vitamin K 3 promotes the reaction [Estrogens deficiency results in decreased calcium ion homeostasis], in Urine (PMID 30453296)
- Vitamin K 3 promotes the reaction [[Estrogens deficiency results in decreased calcium ion homeostasis] which results in increased abundance of Calcium], in Urine (PMID 30453296)
- Vitamin K 3 results in decreased calcium ion homeostasis, in Urine (PMID 30453296)
- [Vitamin K 3 results in decreased calcium ion homeostasis] which results in increased abundance of Calcium, in Urine (PMID 30453296)
- Vitamin K 3 results in increased cellular detoxification of hydrogen peroxide, in Embryo, Mammalian, Fibroblasts (PMID 22308036)
- Vitamin K 3 promotes the reaction [Estrogens deficiency results in decreased cholesterol homeostasis], in Plasma (PMID 30453296)
- Vitamin K 3 promotes the reaction [[Estrogens deficiency results in decreased cholesterol homeostasis] which results in increased abundance of Cholesterol], in Plasma (PMID 30453296)
- INS1 protein inhibits the reaction [Vitamin K 3 inhibits the reaction [[1-Methyl-3-isobutylxanthine co-treated with Dexamethasone co-treated with INS1 protein] results in increased fat cell differentiation]], in 3T3-L1 Cells (PMID 33945810)
- INS1 protein inhibits the reaction [[Vitamin K 3 inhibits the reaction [[1-Methyl-3-isobutylxanthine co-treated with Dexamethasone co-treated with INS1 protein] results in increased fat cell differentiation]] which results in decreased expression of PPARG protein], in 3T3-L1 Cells (PMID 33945810)
- INS1 protein inhibits the reaction [[Vitamin K 3 inhibits the reaction [[1-Methyl-3-isobutylxanthine co-treated with Dexamethasone co-treated with INS1 protein] results in increased fat cell differentiation]] which results in increased secretion of Glycerol], in 3T3-L1 Cells, Extracellular Fluid (PMID 33945810)
- Vitamin K 3 inhibits the reaction [[1-Methyl-3-isobutylxanthine co-treated with Dexamethasone co-treated with INS1 protein] results in increased fat cell differentiation], in 3T3-L1 Cells (PMID 33945810)
- [Vitamin K 3 inhibits the reaction [[1-Methyl-3-isobutylxanthine co-treated with Dexamethasone co-treated with INS1 protein] results in increased fat cell differentiation]] which results in decreased expression of CEBPA protein, in 3T3-L1 Cells (PMID 33945810)
- [Vitamin K 3 inhibits the reaction [[1-Methyl-3-isobutylxanthine co-treated with Dexamethasone co-treated with INS1 protein] results in increased fat cell differentiation]] which results in decreased expression of FABP4 protein, in 3T3-L1 Cells (PMID 33945810)
- [Vitamin K 3 inhibits the reaction [[1-Methyl-3-isobutylxanthine co-treated with Dexamethasone co-treated with INS1 protein] results in increased fat cell differentiation]] which results in decreased expression of FASN protein, in 3T3-L1 Cells (PMID 33945810)
- [Vitamin K 3 inhibits the reaction [[1-Methyl-3-isobutylxanthine co-treated with Dexamethasone co-treated with INS1 protein] results in increased fat cell differentiation]] which results in decreased expression of PLIN1 protein, in 3T3-L1 Cells (PMID 33945810)
- [Vitamin K 3 inhibits the reaction [[1-Methyl-3-isobutylxanthine co-treated with Dexamethasone co-treated with INS1 protein] results in increased fat cell differentiation]] which results in decreased expression of PPARG protein, in 3T3-L1 Cells (PMID 33945810)
- [Vitamin K 3 inhibits the reaction [[1-Methyl-3-isobutylxanthine co-treated with Dexamethasone co-treated with INS1 protein] results in increased fat cell differentiation]] which results in decreased phosphorylation of AKT1 protein, in 3T3-L1 Cells (PMID 33945810)
- [Vitamin K 3 inhibits the reaction [[1-Methyl-3-isobutylxanthine co-treated with Dexamethasone co-treated with INS1 protein] results in increased fat cell differentiation]] which results in decreased phosphorylation of GSK3B protein, in 3T3-L1 Cells (PMID 33945810)
- [Vitamin K 3 inhibits the reaction [[1-Methyl-3-isobutylxanthine co-treated with Dexamethasone co-treated with INS1 protein] results in increased fat cell differentiation]] which results in increased abundance of Reactive Oxygen Species, in 3T3-L1 Cells, Adipocytes, Intracellular Space (PMID 33945810)
- [Vitamin K 3 inhibits the reaction [[1-Methyl-3-isobutylxanthine co-treated with Dexamethasone co-treated with INS1 protein] results in increased fat cell differentiation]] which results in increased abundance of Thiobarbituric Acid Reactive Substances, in 3T3-L1 Cells, Adipocytes (PMID 33945810)
- [Vitamin K 3 inhibits the reaction [[1-Methyl-3-isobutylxanthine co-treated with Dexamethasone co-treated with INS1 protein] results in increased fat cell differentiation]] which results in increased abundance of Triglycerides, in 3T3-L1 Cells, Adipocytes (PMID 33945810)
- [Vitamin K 3 inhibits the reaction [[1-Methyl-3-isobutylxanthine co-treated with Dexamethasone co-treated with INS1 protein] results in increased fat cell differentiation]] which results in increased expression of LIPE protein, in 3T3-L1 Cells (PMID 33945810)
- [Vitamin K 3 inhibits the reaction [[1-Methyl-3-isobutylxanthine co-treated with Dexamethasone co-treated with INS1 protein] results in increased fat cell differentiation]] which results in increased phosphorylation of ACACA protein, in 3T3-L1 Cells (PMID 33945810)
- [Vitamin K 3 inhibits the reaction [[1-Methyl-3-isobutylxanthine co-treated with Dexamethasone co-treated with INS1 protein] results in increased fat cell differentiation]] which results in increased secretion of Glycerol, in 3T3-L1 Cells, Extracellular Fluid (PMID 33945810)
- AKR7A5 protein inhibits the reaction [Vitamin K 3 results in decreased glutathione biosynthetic process], in Lung, Cell Line (PMID 24590062)
- Dithiothreitol inhibits the reaction [Vitamin K 3 results in increased glycogen catabolic process], in Hepatocytes, Cells, Cultured (PMID 8690080)
- Fructose inhibits the reaction [Vitamin K 3 results in increased glycogen catabolic process], in Hepatocytes, Cells, Cultured (PMID 8690080)
- Vitamin K 3 results in increased glycogen catabolic process, in Hepatocytes, Cells, Cultured (PMID 8690080)
- INS1 protein inhibits the reaction [Vitamin K 3 inhibits the reaction [[1-Methyl-3-isobutylxanthine co-treated with Dexamethasone co-treated with INS1 protein] results in increased lipid droplet formation]], in 3T3-L1 Cells (PMID 33945810)
- Vitamin K 3 inhibits the reaction [[1-Methyl-3-isobutylxanthine co-treated with Dexamethasone co-treated with INS1 protein] results in increased lipid droplet formation], in 3T3-L1 Cells (PMID 33945810)
- Cysteine inhibits the reaction [Vitamin K 3 results in increased membrane lipid catabolic process], in Thigh, Muscles, Cells, Cultured (PMID 12965111)
- Deferoxamine inhibits the reaction [Vitamin K 3 results in increased membrane lipid catabolic process], in Thigh, Muscles, Cells, Cultured (PMID 12965111)
- Vitamin K 3 results in increased membrane lipid catabolic process, in Thigh, Muscles, Cells, Cultured (PMID 12965111)
- Vitamin K 3 results in increased negative regulation of apoptotic process, in Basal Forebrain, Cell Line (PMID 20133810)
- Vitamin K 3 inhibits the reaction [Estrogens deficiency results in increased negative regulation of bone mineralization], in Body Regions (PMID 30453296)
- Vitamin K 3 promotes the reaction [Estrogens deficiency results in decreased phosphate ion homeostasis], in Urine (PMID 30453296)
- Vitamin K 3 promotes the reaction [[Estrogens deficiency results in decreased phosphate ion homeostasis] which results in increased abundance of Phosphates], in Urine (PMID 30453296)
- Vitamin K 3 results in decreased phosphate ion homeostasis, in Plasma (PMID 30453296)
- Vitamin K 3 results in decreased phosphate ion homeostasis, in Urine (PMID 30453296)
- [Vitamin K 3 results in decreased phosphate ion homeostasis] which results in decreased abundance of Phosphates, in Plasma (PMID 30453296)
- [Vitamin K 3 results in decreased phosphate ion homeostasis] which results in increased abundance of Phosphates, in Urine (PMID 30453296)
- Vitamin K 3 inhibits the reaction [Estrogens deficiency results in increased positive regulation of adipose tissue development], in Body Regions (PMID 30453296)
- Vitamin K 3 results in increased positive regulation of bone mineralization, in Skeleton (PMID 30453296)
- Vitamin K 3 inhibits the reaction [Estrogens deficiency results in increased positive regulation of bone resorption], in Skeleton (PMID 30453296)
- Vitamin K 3 inhibits the reaction [[Estrogens deficiency results in increased positive regulation of bone resorption] which results in increased secretion of deoxypyridinoline], in Urine (PMID 30453296)
- Vitamin K 3 results in increased positive regulation of cell migration, in Bone and Bones, Osteoblasts (PMID 30453296)
- Vitamin K 3 results in increased positive regulation of hydrogen peroxide biosynthetic process, in Islets of Langerhans, Cells, Cultured (PMID 27558805)
- benzyloxycarbonylleucyl-leucyl-leucine aldehyde inhibits the reaction [Vitamin K 3 results in increased proteolysis], in Embryo, Mammalian, Fibroblasts (PMID 22308036)
- lactacystin inhibits the reaction [Vitamin K 3 results in increased proteolysis], in Embryo, Mammalian, Fibroblasts (PMID 22308036)
- Vitamin K 3 results in increased proteolysis, in Embryo, Mammalian, Fibroblasts (PMID 22308036)
- [APOE protein affects the susceptibility to Vitamin K 3] which results in increased reactive oxygen species biosynthetic process, in Bone Marrow, Macrophages, Cells, Cultured (PMID 28728140)
- AKR7A5 protein inhibits the reaction [Vitamin K 3 results in increased reactive oxygen species metabolic process], in Lung, Cell Line (PMID 24590062)
- Vitamin K 3 affects reactive oxygen species metabolic process, in Pancreas, Cell Line, Tumor (PMID 36613676)
- [Vitamin K 3 affects reactive oxygen species metabolic process] which results in increased abundance of Reactive Oxygen Species, in Pancreas, Cell Line, Tumor (PMID 36613676)
- Vitamin K 3 affects response to oxidative stress, in Peritoneum, Macrophages, Cells, Cultured (PMID 8499460)
- Vitamin K 3 promotes the reaction [Estrogens deficiency results in decreased triglyceride homeostasis], in Plasma (PMID 30453296)
- Vitamin K 3 promotes the reaction [[Estrogens deficiency results in decreased triglyceride homeostasis] which results in increased abundance of Triglycerides], in Plasma (PMID 30453296)
